Oxidative phosphorylation in Mycobacterium bovis (strain ATCC BAA-935 / AF2122/97)

Class: Energy metabolism

Member: Probable cytochrome c oxidase subunit 1, gene ctaD (BQ2027_MB3069C), UniProt P63853, EC 7.1.1.9
  4 Fe(II)-[cytochrome c] + O2 + 8 H(+)(in) = 4 Fe(III)-[cytochrome c] + 2 H2O + 4 H(+)(out) [RHEA:11436]
  Location: Cell membrane; Multi-pass membrane protein
  Function: Cytochrome c oxidase is the component of the respiratory chain that catalyzes the reduction of oxygen to water. Subunits 1-3 form the functional core of the enzyme complex. CO I is the catalytic subunit of the enzyme. Electrons originating in cytochrome c are transferred via the copper A center of subunit 2 and heme A of subunit 1 to the bimetallic center formed by heme A3 and copper B (By similarity).
